CHMP1B (Homo sapiens): relations recorded in Comparative Toxicogenomics Database
Pathway Commons computed the links between genes from records about chemicals. Many just mean that two genes share a chemical or a treatment in the cited papers.

CHMP1B has its expression controlled by NOG [PMID 27188386].
CHMP1B is affected by 17beta-estradiol [PMID 31614463]; Copper [PMID 24690739]; Lactic Acid [PMID 30851411]; N(alpha)-methyl-L-tryptophan [PMID 31054353]; Zinc deficiency [PMID 18593933]; aristolochic acid A [PMID 33212167]; benzo[a]pyrene [PMID 27901495]; benzo[a]pyrene diol epoxide I [PMID 20382639]; crotonaldehyde [PMID 20471460]; cyclosporin A [PMID 25562108]; disulfiram [PMID 24690739]; dorsomorphin [PMID 27188386]; methylmercury chloride [PMID 28001369]; phenylmercury acetate [PMID 26272509, 27188386]; trichostatin A [PMID 28542535]; urethane [PMID 28818685]; valproic acid [PMID 15901671, 25979313, 28001369].